Automatic matches of the figure's words to Homo sapiens gene names (unchecked): HADHA, APP, ADO, COMP, BAD, BAX
Automatic matches of the figure's words to Mus musculus gene names (unchecked): cy, Hadha, App, Ado, ap, Comp, Bad, Hm, Ty, Bax, Od, Om

Caption: A) Venn diagram indicating the number of neuron and astrocyte pathology and disease modules altered by the KD, as well as modules that overlapped between neurons and astrocytes (n = 7, 7, 7, 6). B) The AD module was altered in neurons from KD mice. For each gene transcript displayed, individual mice fed a KD are represented by vertical color bars placed over the gene name to indicate relative expression compared to the mean of the chow cohort for the same gene. Blue reflects a decrease in relative expression, red represents increased relative expression, and grey indicates no change. The color scheme ranges from −1 to +1 indicating a log2 fold change. C) KD-induced changes in neuron oxidative phosphorylation gene expression helped implicate the AD pathway. The protocol we used did not capture mtDNA-encoded genes, so changes in mtDNA-encoded RNAs are unknown. In most samples, oxidative phosphorylation subunits showed some degree of increased expression.
Paper: A Ketogenic Diet Differentially Affects Neuron And Astrocyte Transcription. Scott J. Koppel, et al. J Neurochem. ;157(6):1930-1945. PMC8222170, F7
Pathway figure: KEGG pathology and disease analysis
